Sirtuin 1 in Host Defense during Infection
Sirtuin 1 in Host Defense during Infection. Jin Kyung Kim, et al. Cells. 2022 Sep;11(18):2921. PMC9496836, F1

SIRT1 regulates autophagy, inflammation, and metabolic reprogramming. SIRT1 directly deacetylates components of the autophagy (ATG5, ATG7, and ATG8) and inhibits the mTOR pathway to activate autophagy. The activation of AMPK-PGC-1α pathway induces the expression of SIRT1 and promotes autophagy activation. In addition, SIRT1-mediated deacetylation of AMPK inactivates ACC1 so that it decreases fatty acid synthesis during infection. The SIRT1/mTOR axis contributes to increased glycolysis, a disrupted TCA cycle, and altered inflammasomes in response to endotoxin. SIRT1 controls mitochondrial biogenesis and fatty acid β-oxidation by activating PGC-1α. Additionally, SIRT1 regulates NF-κB signaling and pro-inflammatory T cell responses to alleviate EAE. SIRT1 is required for the endotoxin tolerance by deacetylating NF-κB during LPS stimulation. In dendritic cells, SIRT1 participates in T-cell differentiation, by modulating TGF-β1 and IL-12 production. In a murine model of allergy induced by ovalbumin-inhalation, SIRT1 regulates VEGF expression through the HIF-1α, thus controlling airway inflammation. Abbreviations: ACC, acetyl CoA carboxylase; ATG, autophagy-related gene; EAE, encephalomyelitis; PI3K, phosphoinositide 3-kinase; TCA, tricarboxylic acid cycle; VEGF, vascular endothelial growth factor.

Automatic matches of the figure's words to Homo sapiens gene names (unchecked): SIRT1, ATG5, ATG7, MTOR, TGFB1
Automatic matches of the figure's words to Mus musculus gene names (unchecked): Sirt1, Atg5, Atg7, Mtor, Tgfb1
